Candidate Homo sapiens genes, from OCR of the figure and alias matching: TPK1, PCK1, FBP1

Caption: The Snf1 protein kinase as a central player in the main glucose repression pathway. The Snf1 protein kinase orchestrates glucose repression of alternative carbon source utilization, and genes involved in respiration and gluconeogenesis. The Snf1 heterotrimeric complex consists of the catalytic subunit Snf1, the stimulatory subunit, Snf4, and one of the three β-subunits: Gal83, Sip1, or Sip2. Snf1 is active in phosphorylated form and the phosphorylation is performed by the three upstream protein kinases Sak1, Tos3, and Elm1, while the phosphatase Glc7 in conjunction with its regulatory subunit Reg1 is responsible for its dephosphorylation. The actual glucose-sensing mechanism, in which Hxk2 appears to play an important role, possibly activates the Glc7-Reg1 protein phosphatase to trigger dephosphorylation of Snf1. In its active form, Snf1-Snf4 binds to each of the three β-subunits, acquiring differential specificity for localization and target phosphorylation. Upon glucose exhaustion, a major role is played by the Snf1–Gal83 complex, which enters the nucleus to trigger derepression. This is accomplished by activation of the transcription factors Adr1, Sip4, and Cat8 and inactivation of Mig1 by dislodging its interaction with Hxk2 and promoting its cytosolic localization by phosphorylation. This leads to the expression of a wide range of carbon source-responsive element (CSRE) containing genes involved in the use of alternative carbon sources, gluconeogenesis, ethanol, and fatty acid metabolism. Metabolic reactions are depicted by dotted arrows; regulatory and signaling interactions by full arrows.
Paper: Nutrient sensing and signaling in the yeast Saccharomyces cerevisiae. Michaela Conrad, et al. FEMS Microbiol Rev. 2014 Mar;38(2):254-299. PMC4238866, F1
Pathway figure: The Snf1 protein kinase as a central player in the main glucose repression pathway
